MNXR195776: 3,4-dihydroxy-L-phenylalanine:oxygen 4,5-oxidoreductase (recyclizing)

Reaction: 4-(L-alanin-3-yl)-2-hydroxy-cis,cis-muconate 6-semialdehyde + NADP(+) = NADPH + Stizolobic acid
Mass and charge balanced.
Compounds:
- 4-(L-alanin-3-yl)-2-hydroxy-cis,cis-muconate 6-semialdehyde (MNXM1368750; chebi:57639), C9H10NO6, charge -1, SMILES [NH3+][C@@H](CC(=C/C=O)/C=C(/O)C(=O)[O-])C(=O)[O-]
- NADP(+) (MNXM5; chebi:58349), C21H25N7O17P3, charge -3, SMILES NC(=O)C1=CC=C[N+]([C@@H]2O[C@H](COP(=O)([O-])OP(=O)([O-])OC[C@H]3O[C@@H](N4C=NC5=C4N=CN=C5N)[C@H](OP(=O)([O-])[O-])[C@@H]3O)[C@@H](O)[C@H]2O)=C1
- NADPH (MNXM738702; chebi:57783), C21H26N7O17P3, charge -4, SMILES NC(=O)C1=CN([C@@H]2O[C@H](COP(=O)([O-])OP(=O)([O-])OC[C@H]3O[C@@H](N4C=NC5=C4N=CN=C5N)[C@H](OP(=O)([O-])[O-])[C@@H]3O)[C@@H](O)[C@H]2O)C=CC1
- Stizolobic acid (MNXM739139; chebi:177665), C9H9NO6, charge 0, SMILES N[C@@H](CC1=CC(=O)OC(C(=O)O)=C1)C(=O)O
EC numbers: 1.13.11.29 (stizolobate synthase)

The same reaction in each source database:
- KEGG R04599 (3,4-dihydroxy-L-phenylalanine:oxygen 4,5-oxidoreductase (recyclizing)): Stizolobate + NADPH + H+ <=> 4-(L-Alanin-3-yl)-2-hydroxy-cis,cis-muconate 6-semialdehyde + NADP+
